Curated chemical-gene interactions, Comparative Toxicogenomics Database
Organism: Pangasianodon hypophthalmus

The compound results in increased expression of protein:
- CAPZA1, GRP94, HSPD1, ITGB3B, MMSA, MVP, PCCA, RUVB1, VCP (PMID 22446826)

The compound results in decreased expression of protein:
- AHCY, AIFM1, ANXA4, ATP5F1B, HSC70, PSMA3, TCP1, TUBB4B (PMID 22446826)

Effects on cell and tissue processes:
- the compound results in increased cell death, in Blood, Leukocytes, Mononuclear (PMID 22446826)
- the compound results in decreased cell population proliferation, in Blood, Leukocytes, Mononuclear (PMID 22446826)

Compound: malachite green (MeSH C005095)
